Acylglycerides metabolism in Haemonchus contortus
Subsystem of Haecon_GEMv05, a genome-scale metabolic model of Haemonchus contortus. It holds 19 reactions and 19 genes.

1. MAR00001, EC 3.1.1.34, 3.1.1.23
   chylomicron => chylomicron remnant + 77243 TAG-chylomicron pool  (extracellular)
   Genes: V3C99_016068
   Evidence: PMID 3942763, 1279089, 5057882, 8728311, 16200213

2. 1,2-diacyl-sn-glycerol acylhydrolase, EC 3.1.1.3
   1,2-diacylglycerol-chylomicron pool + H2O => 1-acylglycerol-chylomicron pool + fatty acid-chylomicron pool  (extracellular)
   Genes: V3C99_000186 or V3C99_000399 or V3C99_000401 or V3C99_000731 or V3C99_000993 or V3C99_017615 or V3C99_017770
   Evidence: PMID 11040182, 1379598, 11812220, 15224187

3. 1-acylglycerol acylhydrolase, EC 3.1.1.23
   1-acylglycerol-chylomicron pool + H2O => glycerol + fatty acid-chylomicron pool  (cytosol)
   Genes: V3C99_016068
   Evidence: PMID 2318975, 15272052, 8526865, 889853, 9341166

4. sn-Glycerol-3-phosphate:(acceptor) 2-oxidoreductase, EC 1.1.5.3
   FAD + sn-glycerol-3-phosphate => DHAP + FADH2  (mitochondria)
   Genes: V3C99_003658
   Evidence: PMID 11955283, 2115809, 2923620, 3338458, 340460, 8401296, 8549872, 8579375, 9171333, 9244403, 9559543, 7821823, 8687421, 8163052

5. 1,2-diacyl-sn-glycerol acylhydrolase, EC 3.1.1.3
   1,2-diacylglycerol-LD-PI pool + H2O => 1-acylglycerol-LD-PI pool + H+ + fatty acid pool  (cytosol)
   Genes: V3C99_000186 or V3C99_000399 or V3C99_000401 or V3C99_000731 or V3C99_000993 or V3C99_017615 or V3C99_017770
   Evidence: PMID 11812220, 15224187

6. 1-acylglycerol acylhydrolase, EC 3.1.1.23
   1-acylglycerol-LD-PI pool + H2O => glycerol + H+ + fatty acid pool  (cytosol)
   Genes: V3C99_016068
   Evidence: PMID 15272052, 8526865, 889853, 9341166

7. 1,2-diacyl-sn-glycerol acylhydrolase, EC 3.1.1.3
   1,2-diacylglycerol-LD-PC pool + H2O => 1-acylglycerol-LD-PC pool + H+ + fatty acid pool  (cytosol)
   Genes: V3C99_000186 or V3C99_000399 or V3C99_000401 or V3C99_000731 or V3C99_000993 or V3C99_017615 or V3C99_017770
   Evidence: PMID 11812220, 15224187

8. 1-acylglycerol acylhydrolase, EC 3.1.1.23
   1-acylglycerol-LD-PC pool + H2O => glycerol + H+ + fatty acid pool  (cytosol)
   Genes: V3C99_016068
   Evidence: PMID 15272052, 8526865, 889853, 9341166

9. 1,2-diacyl-sn-glycerol acylhydrolase, EC 3.1.1.3
   1,2-diacylglycerol-LD-PE pool + H2O => 1-acylglycerol-LD-PE pool + H+ + fatty acid pool  (cytosol)
   Genes: V3C99_000186 or V3C99_000399 or V3C99_000401 or V3C99_000731 or V3C99_000993 or V3C99_017615 or V3C99_017770
   Evidence: PMID 11812220, 15224187

10. 1-acylglycerol acylhydrolase, EC 3.1.1.23
   1-acylglycerol-LD-PE pool + H2O => glycerol + H+ + fatty acid pool  (cytosol)
   Genes: V3C99_016068
   Evidence: PMID 15272052, 8526865, 889853, 9341166

11. 1,2-diacyl-sn-glycerol acylhydrolase, EC 3.1.1.3
   1,2-diacylglycerol-LD-PS pool + H2O => 1-acylglycerol-LD-PS pool + H+ + fatty acid pool  (cytosol)
   Genes: V3C99_000186 or V3C99_000399 or V3C99_000401 or V3C99_000731 or V3C99_000993 or V3C99_017615 or V3C99_017770
   Evidence: PMID 11812220, 15224187

12. 1-acylglycerol acylhydrolase, EC 3.1.1.23
   1-acylglycerol-LD-PS pool + H2O => glycerol + H+ + fatty acid pool  (cytosol)
   Genes: V3C99_016068
   Evidence: PMID 15272052, 8526865, 889853, 9341166

13. 1,2-diacyl-sn-glycerol acylhydrolase, EC 3.1.1.3
   1,2-diacylglycerol-LD-SM pool + H2O => 1-acylglycerol-LD-SM pool + H+ + fatty acid pool  (cytosol)
   Genes: V3C99_000186 or V3C99_000399 or V3C99_000401 or V3C99_000731 or V3C99_000993 or V3C99_017615 or V3C99_017770
   Evidence: PMID 11812220, 15224187

14. 1-acylglycerol acylhydrolase, EC 3.1.1.23
   1-acylglycerol-LD-SM pool + H2O => glycerol + H+ + fatty acid pool  (cytosol)
   Genes: V3C99_016068
   Evidence: PMID 15272052, 8526865, 889853, 9341166

15. ATP:1,2-diacylglycerol 3-phosphotransferase, EC 2.7.1.107
   1,2-diacylglycerol-LD-TAG pool + ATP => ADP + H+ + phosphatidate-LD-TAG pool  (cytosol)
   Genes: V3C99_001484 or V3C99_007868 or V3C99_017350 or V3C99_018886

16. acyl-CoA:1,2-diacyl-sn-glycerol O-acyltransferase, EC 2.3.1.20, 2.3.1.22
   1,2-diacylglycerol-LD-TAG pool + acyl-CoA pool => CoA + TAG-LD pool  (cytosol)
   Genes: V3C99_004060 or V3C99_004062 or V3C99_004065 or V3C99_004067 or V3C99_013936 or V3C99_017008
   Evidence: PMID 9789033

17. triacylglycerol acylhydrolase, EC 3.1.1.3
   H2O + TAG-LD pool => 1,2-diacylglycerol-LD-TAG pool + H+ + fatty acid pool  (cytosol)
   Genes: V3C99_000186 or V3C99_000399 or V3C99_000401 or V3C99_000731 or V3C99_000993 or V3C99_017615 or V3C99_017770
   Evidence: PMID 11812220, 15224187

18. 1,2-diacyl-sn-glycerol acylhydrolase, EC 3.1.1.3
   1,2-diacylglycerol-LD-TAG pool + H2O => 1-acylglycerol-LD-TG1 pool + H+ + fatty acid pool  (cytosol)
   Genes: V3C99_000186 or V3C99_000399 or V3C99_000401 or V3C99_000731 or V3C99_000993 or V3C99_017615 or V3C99_017770
   Evidence: PMID 11812220, 15224187

19. 1-acylglycerol acylhydrolase, EC 3.1.1.23
   1-acylglycerol-LD-TG1 pool + H2O => glycerol + H+ + fatty acid pool  (cytosol)
   Genes: V3C99_016068
   Evidence: PMID 15272052, 8526865, 889853, 9341166

Genes: V3C99_016068, V3C99_000186, V3C99_000399, V3C99_000401, V3C99_000731, V3C99_000993, V3C99_017615, V3C99_017770, V3C99_003658, V3C99_001484, V3C99_007868, V3C99_017350, V3C99_018886, V3C99_004060, V3C99_004062, V3C99_004065, V3C99_004067, V3C99_013936, V3C99_017008